GGA1: innate immunity interactions
Curated in InnateDB. Organism: Homo sapiens.

ARF6 interacts with GGA1 (physical association). pull down, macrophage, ascites, PMID 22170068; anti tag coimmunoprecipitation, macrophage, ascites, PMID 22170068; affinity chromatography technology, PMID 19327867; pull down, PMID 23603394
UBC physically interacts with GGA1 (physical interaction). protein array, PMID 19285159; pull down, PMID 14660606; pull down, PMID 19285159; two hybrid, PMID 15143060